MPST (Homo sapiens): relations recorded in HumanCyc
These relations were computed from reaction records, so a cited paper may support only one of the underlying steps.

MPST catalyses a step that precedes the step catalysed by AGXT [PMID 6783036, 16107337]; AGXT2 [PMID 3526995, 10506943, 12871026, 16107337, 18855522, 18872649 and 21 more]; GPT [PMID 1931970, 4828222, 11863375, 16107337]; GPT2 [PMID 4828222, 11863375, 16107337]; LDHA [PMID 2440048, 4828222, 11276087, 11377399, 15240094, 16107337]; LDHAL6A [PMID 2440048, 4828222, 11377399, 15240094, 16107337]; LDHAL6B [PMID 2440048, 3526995, 4828222, 10506943, 11377399, 12871026 and 26 more]; LDHB [PMID 2440048, 4828222, 11276087, 11377399, 15240094, 16107337]; LDHC [PMID 11276087, 16107337]; SQOR [PMID 16107337, 22852582]; TYW1 [PMID 16107337]; VDAC1 [PMID 16107337, 23233904]; VDAC2 [PMID 16107337]; VDAC3 [PMID 16107337].